Organism: Campylobacter jejuni subsp. jejuni serotype O:2 (strain ATCC 700819 / NCTC 11168)

Sub-pathway: acetyl-CoA from acetate
Step 1 of 2: Acetate kinase, gene ackA (Cj0689), UniProt Q9PPL8, EC 2.7.2.1
  acetate + ATP = acetyl phosphate + ADP [RHEA:11352]
  Cofactors: Mg(2+), Mn(2+)
  Location: Cytoplasm
  Function: Catalyzes the formation of acetyl phosphate from acetate and ATP. Can also catalyze the reverse reaction.
  Evidence for the pathway: by sequence model

Pathway: acetyl-CoA biosynthesis (metabolic intermediate biosynthesis) in Campylobacter jejuni subsp. jejuni serotype O:2 (strain ATCC 700819 / NCTC 11168).
